AT3G02610, acyl-[acyl-carrier-protein] desaturase (Arabidopsis thaliana)

Lipid-related gene in the LIPID MAPS Proteome Database (LMP009768). Gene ID 820709. UniProt Q9M881.

Synonyms: F16B3.24; F16B3_24
Alternate names: acyl-[acyl-carrier-protein] desaturase
EC Number: 1.14.19.2
Catalytic Activity: Stearoyl-[acyl-carrier-protein] + reduced acceptor + O(2) = oleoyl-[acyl-carrier-protein] + acceptor + 2 H(2)O.
Cofactor: Name=Fe cation; Xref=ChEBI:CHEBI:24875; Evidence={ECO:0000250}; Note=Binds 2 iron ions per subunit. {ECO:0000250};
Function: Converts stearoyl-ACP to oleoyl-ACP by introduction of a cis double bond between carbons Delta(9) and Delta(10) of the acyl chain. {ECO:0000250}.
Pathway: Lipid metabolism; fatty acid metabolism.
Similarity: Belongs to the fatty acid desaturase family. {ECO:0000305}.
Subcellular Location: Plastid, chloroplast {ECO:0000305}.
Subunit: Homodimer. {ECO:0000250}.
Tissue Specificity: Preferentially expressed in roots and flowers. {ECO:0000269 PubMed:17072561}.
KEGG pathways: Biosynthesis of unsaturated fatty acids; Fatty acid biosynthesis; Fatty acid metabolism
BioCyc pathways: oleate biosynthesis I (plants)
GO function: acyl-[acyl-carrier-protein] desaturase activity (IEA); metal ion binding (IEA)
GO process: fatty acid biosynthetic process (IEA)
GO component: chloroplast (IEA)
Domains: Fatty acid desaturase, type 2; Ferritin-like superfamily; Ribonucleotide reductase-related